Transcription factor: HES1 (hes family bHLH transcription factor 1)
Organism: Homo sapiens
Source: CollecTRI
Content: signed transcription factor to target gene interactions collected from curated and text-mined resources

Activated targets (8):
- CBLN4 (cerebellin 4 precursor): Pavlidis2021; PMID 25534236
- MMP13 (matrix metallopeptidase 13): Pavlidis2021; PMID 25733872
- ADAMTS5 (ADAM metallopeptidase with thrombospondin type 1 motif 5): Pavlidis2021; PMID 25733872
- DBF4 (DBF4-CDC7 kinase regulatory subunit): ExTRI, TRRUST; PMID 12420215
- TAGLN (transgelin): ExTRI, NTNU curated; PMID 17981798
- PRDM16 (PR/SET domain 16): GEREDB; PMID 19050759
- IL33R (interleukin 33 receptor): Pavlidis2021; PMID 25733872
- CRABP1 (cellular retinoic acid binding protein 1): GOA; PMID 19609448

Repressed targets (35):
- NPAT (nuclear protein, coactivator of histone transcription): Pavlidis2021; PMID 15467735
- NR3C1 (nuclear receptor subfamily 3 group C member 1): SIGNOR; PMID 19129776
- DLL1 (delta like canonical Notch ligand 1): GEREDB; PMID 19466597
- NOC3L (NOC3 like DNA replication regulator): ExTRI, SIGNOR; PMID 23611667
- MYOD1 (myogenic differentiation 1): SIGNOR; PMID 10066785
- ATOH1 (atonal bHLH transcription factor 1): ExTRI, GEREDB, NTNU curated, Pavlidis2021, SIGNOR; PMID 11023859, 21987298, 30030829
- CD4 (CD4 molecule): ExTRI, GEREDB, TRRUST; PMID 11287612, 18287091, 18852286, 9819403
- FLT3 (fms related receptor tyrosine kinase 3): Pavlidis2021, SIGNOR; PMID 25234168
- DTX1 (deltex E3 ubiquitin ligase 1): ExTRI, Pavlidis2021, SIGNOR; PMID 16990763, 20161710, 20208568
- CXCL2 (C-X-C motif chemokine ligand 2): Pavlidis2021; PMID 27322654
- COL2A1 (collagen type II alpha 1 chain): ExTRI, GEREDB, HTRI; PMID 18759300
- E2F1 (E2F transcription factor 1): ExTRI, NTNU curated, Pavlidis2021, SIGNOR, TFactS, TRRUST; PMID 15467735, 19891787
- GAA (alpha glucosidase): ExTRI, NTNU curated, Pavlidis2021; PMID 11038350, 11855828
- REST (RE1 silencing transcription factor): ExTRI, GEREDB, NTNU curated; PMID 16253247
- PRNP (prion protein (Kanno blood group)): GEREDB; PMID 19756378
- CTNND2 (catenin delta 2): ExTRI, SIGNOR, TFactS; PMID 21106062
- PTEN (phosphatase and tensin homolog): ExTRI, Pavlidis2021, TRRUST; PMID 18414037, 23564767, 25344626
- ASCL2 (achaete-scute family bHLH transcription factor 2): ExTRI, NTNU curated; PMID 18410734
- NEUROG3 (neurogenin 3): ExTRI, NTNU curated; PMID 11334435
- PPARG (peroxisome proliferator activated receptor gamma): SIGNOR; PMID 14614508
- GPR146 (G protein-coupled receptor 146): Pavlidis2021; PMID 28464285
- PTGDS (prostaglandin D2 synthase): DoRothEA-A, ExTRI, HTRI, SIGNOR, TRRUST; PMID 12488457, 15743775
- HTR1A (5-hydroxytryptamine receptor 1A): ExTRI, GEREDB, Pavlidis2021, TRRUST; PMID 18499474, 18639564
- CDKN1B (cyclin dependent kinase inhibitor 1B): ExTRI, GOA, Pavlidis2021; PMID 15870295, 19541765, 19598246, 19609448, 22311706
- ASCL1 (achaete-scute family bHLH transcription factor 1): DoRothEA-A, ExTRI, HTRI, NTNU curated, Pavlidis2021, SIGNOR, TRRUST; PMID 11054669, 11756408, 11940670, 18344989, 19109490, 20506217, 21573214, 22718343, 30030829, 9144241, 9570134
- BBC3 (BCL2 binding component 3): Pavlidis2021; PMID 25784680
- NEUROG1 (neurogenin 1): ExTRI, NTNU curated, SIGNOR; PMID 10804175, 30030829
- NEUROG2 (neurogenin 2): ExTRI, GEREDB, SIGNOR; PMID 19466597, 21169561, 21931278, 30030829
- BNIP3 (BCL2 interacting protein 3): Pavlidis2021; PMID 24402046
- RCAN1 (regulator of calcineurin 1): SIGNOR; PMID 15866158
- GATA2 (GATA binding protein 2): ExTRI, NTNU curated; PMID 23267012
- CDKN1A (cyclin dependent kinase inhibitor 1A): ExTRI, NTNU curated; PMID 11809764, 19321451, 19541765
- MAP2 (microtubule associated protein 2): ExTRI, Pavlidis2021, TRRUST; PMID 16916793, 19880519
- CCNE1 (cyclin E1): Pavlidis2021; PMID 15467735
- CDKN1C (cyclin dependent kinase inhibitor 1C): ExTRI, NTNU curated, Pavlidis2021; PMID 16899237, 19541765, 22705236, 25005473

Targets with no sign in the literature, counted as activated by default (50):
- NEUROD1 (neuronal differentiation 1): ExTRI; PMID 21931278
- CFD (complement factor D): ExTRI; PMID 12949072
- PRPH2 (peripherin 2): ExTRI; PMID 19272428
- LDLR (low density lipoprotein receptor): ExTRI, NTNU curated; PMID 22913986
- INS (insulin): ExTRI, GEREDB; PMID 11549279, 17300753, 22113197, 22457355
- COL1A2 (collagen type I alpha 2 chain): Pavlidis2021; PMID 25107895
- MDM2 (MDM2 proto-oncogene): ExTRI; PMID 14990790
- KDM6B (lysine demethylase 6B): ExTRI; PMID 20506217
- MAPK8 (mitogen-activated protein kinase 8): ExTRI; PMID 22302822
- TLX3 (T cell leukemia homeobox 3): ExTRI; PMID 21744064
- ALDH2 (aldehyde dehydrogenase 2 family member): ExTRI; PMID 24265293
- RB1 (RB transcriptional corepressor 1): ExTRI; PMID 16753023
- PAX3 (paired box 3): ExTRI; PMID 21169561
- SPP1 (secreted phosphoprotein 1): GEREDB; PMID 18162173, 9108352
- COL1A1 (collagen type I alpha 1 chain): Pavlidis2021; PMID 25107895
- IL1B (interleukin 1 beta): ExTRI; PMID 12488457
- HES1 (hes family bHLH transcription factor 1): ExTRI, Pavlidis2021; PMID 10066785, 12682059, 14722248, 15110721, 15536134, 16916793, 18852286, 19109490, 19124651, 19321451, 21205878, 22167192 and 5 more
- GADD45A (growth arrest and DNA damage inducible alpha): ExTRI; PMID 24894488
- NOTCH2 (notch receptor 2): ExTRI; PMID 22172337, 23037857
- FCER1G (Fc epsilon receptor Ig): ExTRI; PMID 10329626
- MAPK1 (mitogen-activated protein kinase 1): ExTRI; PMID 16120441
- CD3E (CD3 epsilon subunit of T-cell receptor complex): ExTRI; PMID 18852286
- NGF (nerve growth factor): ExTRI; PMID 10336252
- AKT1 (AKT serine/threonine kinase 1): ExTRI; PMID 23564767
- DDR1 (discoidin domain receptor tyrosine kinase 1): ExTRI; PMID 21398698
- CKM (creatine kinase, M-type): ExTRI; PMID 10607593
- TRA2B (transformer 2 beta homolog): ExTRI; PMID 14990790
- MAML1 (mastermind like transcriptional coactivator 1): ExTRI; PMID 21640102, 22529374
- NR1H3 (nuclear receptor subfamily 1 group H member 3): ExTRI; PMID 14680824
- NOTCH1 (notch receptor 1): ExTRI; PMID 11940670, 15563463, 17098279, 19118200, 23755752, 24301524, 9819428
- GRIA1 (glutamate ionotropic receptor AMPA type subunit 1): ExTRI; PMID 22302822
- JUN (Jun proto-oncogene, AP-1 transcription factor subunit): ExTRI; PMID 16187211
- BCL2 (BCL2 apoptosis regulator): ExTRI; PMID 17098279
- EFNB2 (ephrin B2): ExTRI; PMID 12814948
- BGLAP (bone gamma-carboxyglutamate protein): ExTRI; PMID 19670267
- TPH1 (tryptophan hydroxylase 1): ExTRI; PMID 15870121
- NUMB (NUMB endocytic adaptor protein): ExTRI; PMID 12682059
- SIRT1 (sirtuin 1): ExTRI; PMID 18829436
- SLC25A5 (solute carrier family 25 member 5): ExTRI; PMID 15467735
- TLE1 (TLE family member 1, transcriptional corepressor): ExTRI; PMID 16608701, 19250647
- GLI1 (GLI family zinc finger 1): HTRI; PMID 21169257
- MUC5AC (mucin 5AC, oligomeric mucus/gel-forming): ExTRI, NTNU curated; PMID 23860410
- MSI1 (musashi RNA binding protein 1): ExTRI; PMID 21165952, 22525134
- CD44 (CD44 molecule (IN blood group)): ExTRI; PMID 24265293
- DUSP1 (dual specificity phosphatase 1): ExTRI; PMID 22897852
- TRGV9 (T cell receptor gamma variable 9): ExTRI; PMID 19116245
- SAR1B (secretion associated Ras related GTPase 1B): ExTRI; PMID 22525134
- FOXP3 (forkhead box P3): ExTRI, NTNU curated; PMID 18777163
- IL6 (interleukin 6): GEREDB, Pavlidis2021; PMID 18976936, 25733872
- RBP4 (retinol binding protein 4): ExTRI; PMID 18287091
